HMOX1
Organism: Homo sapiens

Complexes listed under this subunit:
STC2/HMOX1: STC2, HMOX1 [SIGNOR]
HMOX1 x2 [PDB; PDB:1s13, PDB:1xk3, PDB:3czy, PDB:1ni6, PDB:4wd4, PDB:3k4f, PDB:1oyl, PDB:3tgm]